ModelSEED model template for microbial. Each reaction is followed by the functional roles that bring it into a model.

NADP + 3 beta-hydroxy-7,12-diketocholanate <=> NADPH + H+ + Dehydrocholic acid (rxn23105; gapfilling)
24-hydroxy-3-oxocholest-4-en-26-oyl-CoA <=> H2O + 3-oxocholest-4,24-dien-26-oyl-CoA (rxn23120; gapfilling)
NAD + 24-hydroxy-3-oxocholest-4-en-26-oyl-CoA <=> NADH + H+ + 3,24-dioxocholest-4-en-26-oyl-CoA (rxn23121; gapfilling)
22-hydroxy-3-oxochol-4-en-24-oyl-CoA <=> H2O + 3-oxochol-4,22-dien-24-oyl-CoA (rxn23124; gapfilling)
NAD + 22-hydroxy-3-oxochol-4-en-24-oyl-CoA <=> NADH + H+ + 3,22-dioxochol-4-en-24-oyl-CoA (rxn23125; gapfilling)
AMP + 2 H+ + Oxidized glutathione + Selenite <=> 2 GSH + Adenylylselenate (rxn23130; gapfilling)
tRNA-uridine-38-39 <=> tRNA-pseudouridine-38-39 (rxn23133; gapfilling)
NADH + O2 + H+ + 3-one-23,24-bisnorchol-4-en-22-oate => H2O + NAD + 3-one-9-hydroxy-23,24-bisnorchol-4-en-22-oate (rxn23143; gapfilling)
Androsterone + Acceptor <=> DHA + Donor-H2 (rxn23145; gapfilling)
H2O + 3-oxo-23,24-bisnorchol-4,17(20)-dien-22-oyl-CoA => 3-oxo-23,24-bisnorchol-4-en-17-ol-22-oyl-CoA (rxn23147; gapfilling)
3-oxo-23,24-bisnorchol-4-en-17-ol-22-oyl-CoA <=> Propionyl-CoA + Androstenedione (rxn23148; gapfilling)
ATP + CoA + 3-[(3aS,4S,7aS)-7a-Methyl-1,5-dioxo-octahydro-1H-inden-4-yl]propanoate => PPi + AMP + 3-[(3aS,4S,7aS)-7a-methyl-1,5-dioxo-octahydro-1H-inden-4-yl]propanoyl-CoA (rxn23149; gapfilling)
NADP + 5-hydroxy-3-[(3aS,4S,5R,7aS)-7a-methyl-1,5-dioxo-octahydro-1H-inden-4-yl]propanoyl-CoA <=> NADPH + H+ + 3-[(3aS,4S,7aS)-7a-methyl-1,5-dioxo-octahydro-1H-inden-4-yl]propanoyl-CoA (rxn23150; gapfilling)
Acceptor + 5-hydroxy-3-[(3aS,4S,5R,7aS)-7a-methyl-1,5-dioxo-octahydro-1H-inden-4-yl]propanoyl-CoA <=> (2E)-3-[(3aS,4S,5R,7aS)-5-hydroxy-7a-methyl-1-oxo-octahydro-1H-inden-4-yl]prop-2-enoyl-CoA + Donor-H2 (rxn23151; gapfilling)
3-[(3aS,4S,5R,7aS)-5-hydroxy-7a-methyl-1-oxo-octahydro-1H-inden-4-yl]-3-hydroxypropanoyl-CoA <=> H2O + (2E)-3-[(3aS,4S,5R,7aS)-5-hydroxy-7a-methyl-1-oxo-octahydro-1H-inden-4-yl]prop-2-enoyl-CoA (rxn23152; gapfilling)
NAD + 3-[(3aS,4S,5R,7aS)-5-hydroxy-7a-methyl-1-oxo-octahydro-1H-inden-4-yl]-3-hydroxypropanoyl-CoA <=> NADH + H+ + 3-[(3aS,4S,5R,7aS)-5-hydroxy-7a-methyl-1-oxo-octahydro-1H-inden-4-yl]-3-oxopropanoyl-CoA (rxn23153; gapfilling)
(6R)-6-beta-hydroxy-1,4,5,6-tetrahydronicotinamide-adenine dinucleotide <=> (6S)-6-beta-Hydroxy-1,4,5,6-tetrahydronicotinamide-adenine dinucleotide (rxn23155; gapfilling)
(6R)-6-beta-hydroxy-1,4,5,6-tetrahydronicotinamide-adenine dinucleotide => H2O + NADH (rxn23157; gapfilling)
8(R)-HPODE => (7S,8S,9Z,12Z)-7,8-dihydroxy-9,12-octadecadienoate (rxn23159; gapfilling)
O2 + 2 H+ + 1-Hydroxy-2-naphthoate + NADH-P-OR-NOP <=> H2O + CO2 + 1,2-Naphthalenediol + NAD-P-OR-NOP (rxn23162; gapfilling)
2 S-Adenosyl-L-methionine + dTDP-3-amino-3,4,6-trideoxy-alpha-D-glucopyranose => 2 S-Adenosyl-homocysteine + 2 H+ + dTDP-alpha-D-desosamine (rxn23167; gapfilling)
S-Adenosyl-L-methionine + dTDP-4-amino-4,6-dideoxy-D-glucose + Donor-H2 <=> NH3 + L-Methionine + H+ + 5'-Deoxyadenosine + Acceptor + dTDP-3-oxo-3,4,6-trideoxy-alpha-D-glucopyranose (rxn23169; gapfilling)
2 S-Adenosyl-L-methionine + dTDP-3-amino-3,6-dideoxy-alpha-D-glucopyranose => 2 S-Adenosyl-homocysteine + 2 H+ + dTDP-D-mycaminose (rxn23170; gapfilling)
3-oxo-24-ethyl-cholest-5-ene <=> 3-oxo-24-ethyl-cholest-4-ene (rxn23185; gapfilling)
O2 + Solavetivone + Donor-H2 <=> H2O + Acceptor + 15-hydroxysolavetivone (rxn23195; gapfilling)
4-propyl-L-proline + methylthiolincosamide <=> H2O + N-demethyllincomycin (rxn23200; gapfilling)
5-(L-Alanin-3-yl)-2-hydroxy-cis,cis-muconate 6-semialdehyde => 2 H+ + Stizolobinate (rxn23206; gapfilling)
4-(L-Alanin-3-yl)-2-hydroxy-cis,cis-muconate 6-semialdehyde => 2 H+ + Stizolobate (rxn23207; gapfilling)
1,2,3,6-tetradehydro-propylproline => 4-propyl-L-proline (rxn23209; gapfilling)
dehydroascorbate (bicyclic form) <=> H+ + 2,3-Dioxo-L-gulonate (rxn23210; gapfilling)
H2O + Dehydroascorbate <=> dehydroascorbate (bicyclic form) (rxn23211; gapfilling)
H2O2 + dehydroascorbate (bicyclic form) => 3 H+ + Oxalate + Threonate (rxn23212; gapfilling)
NADPH + H+ + Selenodiglutathione <=> NADP + GSH + Glutathioselenol (rxn23213; gapfilling)
dehydroascorbate (bicyclic form) => 3 H+ + 2,3-cyclic oxalyl theronolactone (rxn23217; gapfilling)
S-Adenosyl-L-methionine + N-terminal-XPK <=> S-Adenosyl-homocysteine + H+ + N-methyl-terminal-XPK (rxn23229; gapfilling)
S-Adenosyl-L-methionine + NN-dimethyl-terminal-YPK <=> S-Adenosyl-homocysteine + NNN-trimethyl-terminal-YPK (rxn23231; gapfilling)
H2O + Blood-Group-Substance-B <=> Oligosaccharides (rxn23234; gapfilling)
N-Methyl-2-oxoglutaramate <=> 2-hydroxy-N-methyl-5-oxoproline (rxn23237; gapfilling)
H+ + 2-Hydroxy-3-oxoadipate => CO2 + 5-hydroxy-4-oxopentanoate (rxn23241; gapfilling)
ATP + Co2-MtmC-Proteins + Donor-H2 <=> ADP + Phosphate + Acceptor + MtmC-Proteins (rxn23245; gapfilling)
ATP + Co2-MttC-Proteins + Donor-H2 <=> ADP + Phosphate + Acceptor + MttC-Proteins (rxn23247; gapfilling)
NADP + dTDP-D-olivose <=> NADPH + H+ + dTDP-4-oxo-2,6-dideoxy-alpha-D-glucose (rxn23252; gapfilling)
NADP + dTDP-beta-D-oliose <=> NADPH + H+ + dTDP-4-oxo-2,6-dideoxy-alpha-D-glucose (rxn23255; gapfilling)
NADP + dTDP-beta-D-mycarose <=> NADPH + H+ + dTDP-(2R,4S,6S)-4,6-dihydroxy-2,4-dimethyloxan-3-one (rxn23257; gapfilling)
NADP + dTDP-beta-L-mycarose <=> NADPH + H+ + dTDP-(2S,4R,6S)-4,6-dihydroxy-2,4-dimethyloxan-3-one (rxn23258; gapfilling)
dTDP-4-dehydro-2,6-dideoxy-alpha-D-allose + NAD-P-OR-NOP <=> H+ + dTDP 1-ester with (6R)-5,6-dihydro-4-hydroxy-6-methyl-5-oxo-2H-pyran + NADH-P-OR-NOP (rxn23261; gapfilling)
S-Adenosyl-L-methionine + dTDP-4-dehydro-2,6-dideoxy-alpha-D-allose => S-Adenosyl-homocysteine + H+ + dTDP-(2R,4R,6S)-4,6-dihydroxy-2,4-dimethyloxan-3-one (rxn23264; gapfilling)
H2O + 2-Methyl-6-solanyl-1,4-benzoquinol => 5 H+ + Nonaprenyl-4-hydroxybenzoate (rxn23267; gapfilling)
2,4-dihydroxyquinoline => 3 H+ + 4-Hydroxy-2-quinolone (rxn23268; gapfilling)
Phosphate + Nigerose => beta-D-Glucose 1-phosphate + D-Glucose (rxn23275; gapfilling)
Phosphate + 4-O-beta-D-Mannopyranosyl-D-glucopyranose => D-Mannose1-phosphate + D-Glucose (rxn23285; gapfilling)
NADPH + O2 + H+ + N-hydroxyhexahomomethioniate => H2O + NADP + N,N-dihydroxyhexahomomethioniate (rxn23293; gapfilling)
H2O + Ethylenzene + Acceptor <=> (S)-1-Phenylethanol + Donor-H2 (rxn23312; gapfilling)
Phosphate => alpha-Maltose 1-phosphate (rxn23328; gapfilling)
2 NADP + (6S)-5,6,7,8-tetrahydrobiopterin <=> 2 NADPH + 2 H+ + 6-Pyruvoyltetrahydropterin (rxn23329; gapfilling)
H2O + Oligosaccharide-With-4-deoxy-D-gluc <=> 5-Dehydro-4-deoxy-D-glucuronate (rxn23333; gapfilling)
Lipoyl-AMP + Apo-GcvH <=> AMP + PROTEIN-LIPOYLLYSINE (rxn23337; gapfilling)
H2O + 3 CoA + delta2,5-3,4,4-trimethylpimelyl-CoA <=> 3 Acetyl-CoA + H+ + Isobutyryl-CoA (rxn23344; gapfilling)
O2 + 1,5-Anhydro-D-mannitol + Reduced-Flavoproteins <=> H2O + H+ + MANNOSE + Oxidized-Flavoproteins (rxn23353; gapfilling)
H2O + 4-Methylaminobutyrate => 2 H+ + Methanamine + 4-Oxobutanoate (rxn23354; gapfilling)
H+ + 3,3'-bipyridine-2,2',5,5',6,6'-hexol + 2 NAD-P-OR-NOP <=> Blue pigment + 2 NADH-P-OR-NOP (rxn23357; gapfilling)
Phosphate + 3-O-alpha-D-glucopyranosyl-L-rhamnopyranose => L-Rhamnose + beta-D-Glucose 1-phosphate (rxn23363; gapfilling)
H2O + N-methylmyosmine => 1-butanone, 4-(methylamino)-1-(3-pyridinyl)- (rxn23365; gapfilling)
2 H2O + O2 + 1-butanone, 4-(methylamino)-1-(3-pyridinyl)- => H2O2 + 3 H+ + Methanamine + 3-Succinoylpyridine (rxn23372; gapfilling)
H2O + O2 + 1-butanone, 4-(methylamino)-1-(3-pyridinyl)- => H2O2 + Methanamine + 4-Oxo-1-(3-pyridyl)-1-butanone (rxn23373; gapfilling)
ADP + 2-Furoyl-CoA + phosphate-group => ATP + CoA + 2-Furoate (rxn23379; gapfilling)
furfuryl alcohol + NAD-P-OR-NOP <=> H+ + Furfural + NADH-P-OR-NOP (rxn23388; gapfilling)
(2Z,4E)-2-hydroxyhexa-2,4-dienedioate <=> (3E)-2-oxohex-3-enedioate (rxn23401; gapfilling)
O2 + 4-amino-3-hydroxybenzoate => 2-amino-5-carboxymuconate-6-semialdehyde (rxn23408; gapfilling)
NAD + H+ + Reduced-Putidaredoxins <=> NADH + Oxidized-Putidaredoxins (rxn23412; gapfilling)
(R)-NADPHX <=> (6S)-6-beta-Hydroxy-1,4,5,6-tetrahydronicotinamide-adenine dinucleotide 2'-phosphate (rxn23415; gapfilling)
NADH + O2 + H+ + 2,2'-Dihydroxybiphenyl => H2O + NAD + 2,2',3-Trihydroxybiphenyl (rxn23423; gapfilling)
NADH + O2 + H+ + 1-(2-hydroxyphenyl)propane => H2O + NAD + 1,2-benzenediol, 3-propyl- (rxn23424; gapfilling)
NADH + O2 + H+ + 1-hydroxy-2-isopropylbenzene => H2O + NAD + 3-Isopropylcatechol (rxn23425; gapfilling)
3 O2 + 2 H+ + 4,4-Dimethyl-5alpha-cholest-7-en-3beta-ol + 3 NADH-P-OR-NOP <=> 4 H2O + 3beta-Hydroxy-4beta-methyl-5alpha-cholest-7-ene-4alpha-carboxylate + 3 NAD-P-OR-NOP (rxn23451; gapfilling)
S-Adenosyl-L-methionine + Guanine6-in-tRNA <=> S-Adenosyl-homocysteine + H+ + tRNA-Containing-N2-Methylguanine-6 (rxn23462; gapfilling)
H2O + Methylenediurea => NH3 + N-(Carboxyaminomethyl)urea (rxn23464; gapfilling)
NADP + (6S)-5,6,7,8-tetrahydrobiopterin <=> NADPH + H+ + 6-Lactoyl-5,6,7,8-tetrahydropterin (rxn23479; gapfilling)
3 S-Adenosyl-L-methionine + N-terminal-XPK <=> 3 S-Adenosyl-homocysteine + 3 H+ + NNN-trimethyl-terminal-XPK (rxn23481; gapfilling)
2 S-Adenosyl-L-methionine + N-terminal-PPK <=> 2 S-Adenosyl-homocysteine + 2 H+ + NN-dimethyl-terminal-PPK (rxn23482; gapfilling)
S-Adenosyl-L-methionine + N-terminal-PPK <=> S-Adenosyl-homocysteine + H+ + N-methyl-terminal-PPK (rxn23483; gapfilling)
2 hexadeca-4,7,10,13-tetraene-1-oyl-CoA <=> CoA + hentriaconta-3,6,9,12,19,22,25,28-octaene-16-one-15-oyl-CoA (rxn23503; gapfilling)
16-hydroxy-hentriaconta-3,6,9,12,19,22,25,28-octaene-15-oyl-CoA => CoA + CO2 + 3,6,9,12,15,19,22,25,28-hentriacontanonaene (rxn23504; gapfilling)
NADP + 16-hydroxy-hentriaconta-3,6,9,12,19,22,25,28-octaene-15-oyl-CoA <=> NADPH + H+ + hentriaconta-3,6,9,12,19,22,25,28-octaene-16-one-15-oyl-CoA (rxn23509; gapfilling)
3 H+ + Malonyl-CoA + Heptadecanoyl-ACPs <=> CoA + 2 CO2 + ACP + 1-octadecene (rxn23513; gapfilling)
UDP-2-acetamido-2,6-dideoxy-alpha-D-xylo-4-hexulose => UDP-2-acetamido-4-dehydro-2,6-dideoxyglucose (rxn23519; gapfilling)
UDP-glucose + (N-acetylgalactosaminyl)5-N,N'-diacetylbacillosaminyl-diphospho-di-trans,octa-cis-undecaprenol <=> UDP + H+ + (N-acetylgalactosaminyl)2-(glucosaminyl)N-acetylgalactosaminyl-(N-acetylgalactosaminyl)2- N,N'-diacetylbacillosaminyl-diphospho-di-trans,octa-cis-undecaprenol (rxn23527; gapfilling)
NADP + (3R)-3-hydroxy-stearoyl-CoA <=> NADPH + H+ + 3-Oxostearoyl-CoA (rxn23530; gapfilling)
NADP + (3R)-3-hydroxy-behenoyl-CoA <=> NADPH + H+ + 3-oxo-behenoyl-CoA (rxn23531; gapfilling)
NADP + (3R)-3-hydroxy-arachidoyl-CoA <=> NADPH + H+ + 3-oxo-arachidoyl-CoA (rxn23534; conditional)
NADP + (3R)-3-hydroxy-lignoceroyl-CoA <=> NADPH + H+ + 3-oxo-lignoceroyl-CoA (rxn23535; gapfilling)
NADP + (3R)-3-hydroxy-cerotoyl-CoA <=> NADPH + H+ + 3-oxo-cerotoyl-CoA (rxn23536; gapfilling)
H2O + Octadecanal => Formate + H+ + Heptadecane (rxn23545; gapfilling)
NADPH + H+ + Presqualene diphosphate => NADP + PPi + C30 botryococcene (rxn23549; gapfilling)
(3R)-3-hydroxy-arachidoyl-CoA <=> H2O + (2E)-arachidoenoyl-CoA (rxn23565; gapfilling)
2 trans,trans,cis-Geranylgeranyl diphosphate => 2 PPi + 15-cis-Phytoene (rxn23581; gapfilling)
S-Adenosyl-L-methionine + 18S-rRNA-pseudouridine-1191 <=> S-Adenosyl-homocysteine + H+ + 18S-rRNA-N1-methylpseudouridine-1191 (rxn23586; gapfilling)
H2O + O2 + N-Alkylglycine <=> H2O2 + Glyoxalate + Alkylamines (rxn23600; gapfilling)
(3R)-11-cis-3-hydroxyretinal + Retinoid-binding-proteins <=> H2O + 3R-11-cis-3-hydroxyretinal-RBPs (rxn23614; gapfilling)
(3R)-all-trans-3-hydroxyretinal + Retinoid-binding-proteins <=> H2O + 3R-All-trans-3-hydroxyretinal-RBPs (rxn23615; gapfilling)
NADP + 3R-all-trans-3-hydroxyretinol-RBPs <=> NADPH + H+ + 3R-All-trans-3-hydroxyretinal-RBPs (rxn23616; gapfilling)
3R-all-trans-3-hydroxyretinol-RBPs <=> 3S-all-trans-3-hydroxyretinol-RBPs (rxn23623; gapfilling)
NADP + All-trans-3-hydroxyretinol-RBPs <=> NADPH + H+ + All-trans-3-hydroxyretinal-RBPs (rxn23624; gapfilling)
All-trans-3-hydroxyretinol-RBPs <=> 11-cis-3-hydroxyretinol-RBPs (rxn23625; gapfilling)
O2 + 5-Nitrosalicylate <=> Nitrite + 2-oxo-3-(5-oxofuran-2-ylidene)propanoate (rxn23627; gapfilling)
NADP + CPD-14358 <=> NADPH + H+ + CPD-14357 (rxn23636; gapfilling)
CPD-14358 <=> H+ + (4S)-2-acetyl-3,4,8,10,11,12-hexahydroxy-1,4-dihydrotetracen-1-one + Polyketide-ACP-Proteins (rxn23637; gapfilling)
3-(4-hydroxyphenyl)-3-hydroxy-propanoyl-CoA <=> Acetyl-CoA + p-Hydroxybenzaldehyde (rxn23641; gapfilling)
2 S-Adenosyl-L-methionine + Glycine => 2 S-Adenosyl-homocysteine + 2 H+ + Dimethylglycine (rxn23648; gapfilling)
3 S-Adenosyl-L-methionine + Glycine <=> 3 S-Adenosyl-homocysteine + 3 H+ + BET (rxn23650; gapfilling)
H+ + Ethanol + Oleate <=> H2O + Ethyl_oleate (rxn23664; gapfilling)
1-(9Z-octadecenoyl)-2-hexadecanoyl-3-O-beta-D-galactosyl-sn-glycerol <=> 2 H+ + 1-(9Z-octadecenoyl)-2-(7Z-hexadecenoyl)-3-O-beta-D-galactosyl-sn-glycerol, (rxn23728; gapfilling)
H2O => alpha-Maltose (rxn23745; gapfilling)
H2O + 6G,6-kestotetraose <=> D-Fructose + 6G-kestotriose (rxn23751; conditional)
2 H2O + GDP-L-galactose => Phosphate + 2 H+ + GMP + beta-L-galactose (rxn23753; gapfilling)
H2O <=> 1-4-alpha-D-galacturonosyl (rxn23770; gapfilling)
Glucoiberverin <=> Glucoiberin (rxn23784; gapfilling)
H2O + 3,6-lactone of 3-hydroxyadinyl-CoA => H+ + (3S)-3-Hydroxyadipyl-CoA (rxn23790; gapfilling)
H2O + NAD + 1-Hydro-1,1a-dihydroxy-9-fluorenone <=> NADH + 2 H+ + 2,3-Dihydroxy-2'-carboxybiphenyl (rxn23793; gapfilling)
S-(Hydroxymethyl)glutathione + NAD-P-OR-NOP <=> H+ + S-Formylglutathione + NADH-P-OR-NOP (rxn23825; gapfilling)
DMI => H2O + (-)-Medicarpin (rxn23870; gapfilling)
H2O + 6-aminohexanoate oligomer <=> N-(6-Aminohexanoyl)-6-aminohexanoate (rxn23884; gapfilling)
O2 + 4 H+ + Isethionate + Acceptor <=> 2 H2O + Sulfoacetaldehyde + Donor-H2 (rxn23912; gapfilling)
UDP-glucose + N-Benzyladenine <=> UDP + H+ + benzyladenine-7-N-glucoside (rxn23991; conditional)
UDP-glucose + N-Benzyladenine <=> UDP + H+ + benzyladenine-9-N-glucoside (rxn23993; conditional)
UDP-glucose + Kinetin <=> UDP + H+ + kinetin-7-N-glucoside (rxn23995; conditional)
UDP-glucose + Kinetin <=> UDP + H+ + kinetin-9-N-glucoside (rxn23997; conditional)
NADPH + O2 + H+ + 5-Epiaristolochene => H2O + NADP + 1beta-hydroxy-5-epiaristolochene (rxn24012; gapfilling)
NADPH + O2 + H+ + 5-Epiaristolochene => H2O + NADP + 1-deoxy-capsidiol (rxn24013; gapfilling)
NADPH + (Z)-2-methylpropanal-oxime => H2O + NADP + H+ + Isobutyronitrile (rxn24044; gapfilling)
O2 + 2 H+ + Tryptophol => H2O + indole-3-glycol (rxn24074; gapfilling)
Tryptophol + NAD-P-OR-NOP <=> H+ + Indoleacetaldehyde + NADH-P-OR-NOP (rxn24107; gapfilling)
Tyramine => 4-Hydroxyphenylacetaldehyde (rxn24117; gapfilling)
3 H2O + trimethylaminoacetone => CO2 + 9 H+ + BET (rxn24121; gapfilling)
2-amino-4-carboxypyrimidine => 2-hydroxy-4-carboxypyrimidine (rxn24125; gapfilling)
H2O + D,L-malic semialdehyde + NAD-P-OR-NOP <=> 2 H+ + L-Malate + NADH-P-OR-NOP (rxn24126; gapfilling)
NADH + O2 + H+ + Dibenzothiophene <=> H2O + NAD + DBTO (rxn24135; gapfilling)
H2O + R-2-Haloacids <=> Halides + R-2-Hydroxyacids (rxn24143; gapfilling)
H2O + CPD-5727 <=> FORMYL-THF-GLU-N (rxn24147; gapfilling)
H2O + Acceptor + 3-methyl-1-benzazine <=> 3-Methyl-quinolin-2-ol + Donor-H2 (rxn24154; gapfilling)
H2O + O2 + Spermine => H2O2 + 1,3-Propanediamine + 1-(3-aminopropyl)-4-aminobutanal (rxn24156; gapfilling)
S-Adenosyl-homocysteine + H+ + Trimethylalanine => S-Adenosyl-L-methionine + N,N-dimethyl-beta-alanine (rxn24164; gapfilling)
S-Adenosyl-L-methionine + Benzoate <=> S-Adenosyl-homocysteine + methylbenzoate (rxn24198; gapfilling)
2 NADPH + 5-Dehydroepisterol => 2 NADP + 24-Methylenecholesterol (rxn24240; gapfilling)
Campest-4-en-3beta-ol => 2 H+ + Campest-4-en-3-one (rxn24245; gapfilling)
O2 + Cathasterone + Donor-H2 <=> H2O + Teasterone + Acceptor (rxn24250; gapfilling)
H2O + 1D-myo-inositol (1,2,3,5,6) pentakisphosphate <=> Phosphate + 1D-myo-inositol (1,2,5,6) tetrakisphosphate (rxn24266; gapfilling)
H2O + 1D-myo-inositol (1,2,3,5,6) pentakisphosphate <=> Phosphate + 1D-myo-inositol (1,2,3,6) tetrakisphosphate (rxn24271; gapfilling)
H2O + 2 H+ + Creatinine <=> Acetate + Methylguanidine (rxn24276; gapfilling)
H2O + Inositol 1,2,3,5,6-pentakisphosphate <=> Phosphate + 1D-myo-inositol (1,2,3,4) tetrakisphosphate (rxn24279; gapfilling)
O-Acetyl-L-serine + 3,4-Dihydroxypyridine => Acetate + H+ + L-Mimosine (rxn24297; gapfilling)
H2O + D-Arginine + Acceptor <=> NH3 + 2-Oxo-5-guanidinopentanoate + Donor-H2 (rxn24307; gapfilling)
H2O + Formylisoglutamine <=> Formate + L-isoglutamine (rxn24322; gapfilling)
H2O + 7-Methylxanthosine <=> H+ + 7-Methylxanthine + RIBOSE (rxn24323; gapfilling)
S-Adenosyl-L-methionine + Pinosylvin <=> S-Adenosyl-homocysteine + H+ + 5-Methoxy-3-stilbenol (rxn24329; gapfilling)
NADPH + H+ + GG-chl a => NADP + dihydroGG-chl a (rxn24358; gapfilling)
POLY-GLUCOSYLATED-GLYCOGENINS <=> Glycogens (rxn24365; gapfilling)
NAD + 2-methyl-n-butanol <=> NADH + H+ + 2-Methylbutanal (rxn24383; gapfilling)
Malonyl-CoA + Very-long-Chain-234-Saturated-acyl-CoAs <=> CoA + CO2 + Very-Long-Chain-oxoacyl-CoAs (rxn24385; gapfilling)
NADP + Very-Long-Chain-3-Hydroxyacyl-CoAs <=> NADPH + H+ + Very-Long-Chain-oxoacyl-CoAs (rxn24388; gapfilling)
(3R)-3-hydroxy-stearoyl-CoA <=> H2O + (2E)-Octadecenoyl-CoA (rxn24391; gapfilling)
H2O + NADPH <=> NADH + Phosphate (rxn24404; conditional)
NAD + 3-hydroxypropyl methyl sulfide <=> NADH + H+ + MTAL (rxn24405; gapfilling)
1-4-alpha-D-Glucan <=> Starch (rxn24407; gapfilling)
NADP + Very-long-Chain-234-Saturated-acyl-CoAs <=> NADPH + H+ + Very-Long-Chain-Trans-23-Dehydroacyl-CoA (rxn24409; gapfilling)
NAD + Oxo-glutarate-dehydrogenase-DH-lipoyl <=> NADH + H+ + Oxo-glutarate-dehydrogenase-lipoyl (rxn24411; gapfilling)
H2O + Citraconate <=> beta-erythro-methylmalate (rxn24418; gapfilling)
S-Adenosyl-L-methionine + Desmethylxanthohumol <=> S-Adenosyl-homocysteine + H+ + Xanthohumol (rxn24462; gapfilling)
NADPH + 2-trans-4-cis-dienoyl-CoAs <=> NADP + H+ + Trans-3-enoyl-CoAs (rxn24470; gapfilling)
NADPH + O2 + H+ + cholestanol => H2O + NADP + (22alpha)-hydroxy-cholestanol (rxn24495; gapfilling)
O2 + 5,6-epoxy-3-hydroxy-12'-apo-beta-caroten-12'-al => 4,9-dimethyldodeca-2,4,6,8,10-pentaene-1,12-dial + 5,6-epoxy-3-hydroxy-9-apo-beta-caroten-9-one (rxn24501; gapfilling)
O2 + 3,5-dihydroxy-6,7-didehydro-12'-apo-beta-caroten-12'-al => (3S,5R,6R)-3,5-dihydroxy-6,7-didehydro-5,6-dihydro-9-apo-beta-caroten-9-one + 4,9-dimethyldodeca-2,4,6,8,10-pentaene-1,12-dial (rxn24504; gapfilling)
O2 + all-trans-8'-Apo-beta-carotenal => beta-Ionone + (2E,4E,6E,8E,10E,12E)-2,6,11-trimethyltetradeca-2,4,6,8,10,12-hexaenedial (rxn24505; gapfilling)
NAD + TETRA-H-BIOPTERIN <=> NADH + H+ + BIOPTERIN (rxn24516; gapfilling)
H2O + 2-hydroxyacyl-glutathiones <=> GSH + 2-Hydroxy-carboxylates (rxn24519; gapfilling)
C2-Proteins <=> C2a-Proteins + C2b-Proteins (rxn24524; gapfilling)
Acceptor + Pyranoses <=> 2-Dehydropyranoses + Donor-H2 (rxn24532; gapfilling)
Acceptor + Pyranosides <=> 3-Dehydropyranosides + Donor-H2 (rxn24533; gapfilling)
Acceptor + Pyranoses <=> 23-Didehydropyranoses + Donor-H2 (rxn24534; gapfilling)
Acceptor + Pyranoses <=> 3-Dehydropyranoses + Donor-H2 (rxn24535; gapfilling)
Acceptor + Pyranosides <=> 34-Didehydropyranosides + Donor-H2 (rxn24536; gapfilling)
Shikimate + NAD-P-OR-NOP <=> H+ + 3-Dehydroshikimate + NADH-P-OR-NOP (rxn24538; gapfilling)
2 cis-4-Hydroxy-D-proline + Acceptor <=> 4 H+ + 2 1-Pyrroline-4-hydroxy-2-carboxylate + Donor-H2 (rxn24555; gapfilling)
O2 + epsilon-Carotene + Donor-H2 <=> H2O + Acceptor + epsilon,epsilon-carotene-3-diol (rxn24575; gapfilling)
2 NH3 + Ni2+ + Precorrin 2 <=> 2 H2O + 3 H+ + pyrrocorphinate (rxn24587; gapfilling)
H2O => Resivit (rxn24616; gapfilling)
3 H+ + hexane-6-ol-1,3,4,6-tetracarboxylate <=> H2O + HTCA (rxn24626; gapfilling)
H2O + Glucosinolates <=> H+ + alpha-D-Glucose + THIOHYDROXIMATE-O-SULFATES (rxn24643; gapfilling)
No-Alkenyl-Thiohydroximate-O-Sulfates <=> Sulfate + Nitriles (rxn24645; gapfilling)
Alkenyl-Thiohydroximate-O-Sulfates <=> Sulfate + EPITHIONITRILES (rxn24646; gapfilling)
Acceptor + (-)-dihydroxyphaseic acid <=> Phaseic acid + Donor-H2 (rxn24654; gapfilling)
O2 + Torulene + Donor-H2 <=> H2O + 2 H+ + Acceptor + 4-ketotorulene (rxn24699; gapfilling)
NADPH + H+ + Rattex <=> NADP + Dihydrocoumarin (rxn24720; gapfilling)
Donor-H2 <=> H2S + Acceptor (rxn24736; gapfilling)
1-(9Z-octadecenoyl)-2-hexadecanoyl-3-O-beta-D-galactosyl-sn-glycerol <=> 2 H+ + 1-(9Z,12Z-octadecadienoyl)-2-hexadecanoyl-3-O-beta-D-galactosyl-sn-glycerol (rxn24761; gapfilling)
O2 + 2 (2Z)-3-(3,4-dihydroxyphenyl)prop-2-enoic acid => 2 H2O + 2 3-(2-propenoic acid)-o-benzoquinone (rxn24821; gapfilling)
3-(2-propenoic acid)-4,6-hydroxy cyclohexa-2,5-dienone => H2O + 3-(2-propenoic acid)-o-benzoquinone (rxn24823; gapfilling)
1,2-(9Z,12Z-octadecadienoyl)-3-O-beta-D-galactosyl-sn-glycerol <=> 2 H+ + 1-18:3-2-18:2-monogalactosyldiacylglycerol (rxn24865; gapfilling)
1,2-(9Z,12Z-octadecadienoyl)-3-O-beta-D-galactosyl-sn-glycerol <=> 2 H+ + 1-(9Z,12Z-octadecadienoyl)-2-(9Z,12Z,15Z-octadecatrienoyl)-3-O-beta-D-galactosyl-sn-glycerol (rxn24867; gapfilling)
NADPH + O2 + H+ + Demethylsuberosin => H2O + NADP + Marmesin (rxn24877; gapfilling)
Tetrachloromethane + Cu:PDTC <=> Cu:pyrimidine-2,6-bis(thiocarboxylate) radical + trichloromethyl radical (rxn24891; gapfilling)
Tetrachloromethane + Donor-H2 <=> H+ + Cl- + Acceptor + trichloromethyl radical (rxn24897; gapfilling)
H2O + Tetrachloromethane + Cu:PDTC <=> 2 H+ + Cl- + trichloromethanethiol + Cu:pyrimidine-2-thiocarboxylate, 6-carboxylate (rxn24900; gapfilling)
S-Adenosyl-L-methionine + 5-Hydroxyfurocoumarins <=> S-Adenosyl-homocysteine + 5-Methoxyfurocoumarins (rxn24930; gapfilling)
NADPH + H+ + p-Hydroxybenzalacetone <=> NADP + 4-hydroxyphenylbutan-2-one (rxn24942; gapfilling)
9(S)-HPOD <=> H2O + 9,10-EOD (rxn24961; gapfilling)
H2O + 9,10-EOD => 10-oxo-9-hydroxy-12Z-octadecenoic acid (rxn24962; gapfilling)
9(S)-HPOD => 9-Oxononanoic acid + (3Z)-nonenal (rxn24963; gapfilling)
NAD + (S)-Propane-1,2-diol <=> NADH + H+ + Acetol (rxn25047; gapfilling)
O2 + D-Tryptophan => N-Formylkynurenine (rxn25058; gapfilling)
NAD + (-)-lactol <=> NADH + H+ + Matairesinol (rxn25066; gapfilling)
NADPH + O2 + H+ + (+)-piperitol => 2 H2O + NADP + (+)-sesamin (rxn25078; gapfilling)
NADPH + O2 + H+ + Cyclohexane => H2O + NADP + Hexalin (rxn25079; gapfilling)
O2 + 2 H+ + (+)-piperitol => H2O + (+)-sesamolinol (rxn25083; gapfilling)
MONOMER-12960 <=> MONOMER-12965 + MONOMER-12966 + MONOMER-12967 + MONOMER-12968 (rxn25086; gapfilling)
O2 + H+ + Tryptamine + NADH-P-OR-NOP <=> H2O + Serotonin + NAD-P-OR-NOP (rxn25087; gapfilling)
Aromatic-amino-acid-esters <=> 2 Aromatic-Amino-Acids (rxn25093; gapfilling)
NADPH + O2 + H+ + Deoxypodophyllotoxin => H2O + NADP + beta-peltatin (rxn25113; gapfilling)
NADPH + O2 + H+ + Deoxypodophyllotoxin => H2O + NADP + Podophyllotoxin (rxn25115; gapfilling)
H2O + 4-Nitrocatechol <=> Nitrite + Hydroxyquinol (rxn25119; gapfilling)
H2O + Methylparathion <=> H+ + PNP + O,O-dimethyl phosphorothionate (rxn25120; gapfilling)
H2O + Diethylphosphoric acid => H+ + Ethanol + ethylphosphate (rxn25122; gapfilling)
3 H+ + 6,8-dihydroxypurine => H2O + HYXN (rxn25124; gapfilling)
H2O + 6,8-dihydroxypurine => H+ + Urate (rxn25125; gapfilling)
2 H+ + 6,8-dihydroxypurine => H2O + 8-hydroxypurine (rxn25127; gapfilling)
2 H+ + 5-formyl-3-hydroxy-2-methylpyidine-4-carboxylate => 4-Pyridoxate (rxn25130; gapfilling)
S-Adenosyl-L-methionine + Cobalt-precorrin 7 <=> CO2 + S-Adenosyl-homocysteine + H+ + cobalt-precorrin-8x (rxn25131; gapfilling)
NADP + L-Lyxitol <=> NADPH + H+ + L-ARABINOSE (rxn25135; gapfilling)
NADP + Xylitol <=> NADPH + H+ + D-Xylose (rxn25136; gapfilling)
NADPH + H+ + geranylgeranyl-bacteriopheophytin <=> NADP + dihydrogeranylgeranyl-bacteriopheophytin (rxn25157; gapfilling)
NADPH + H+ + tetrahydrogeranylgeranyl-bacteriopheophytin => NADP + bacteriophaeophytin a (rxn25159; gapfilling)
H2O + NADPH + Mg-Protoporphyrin IX 13-monomethyl ester => NADP + 3 H+ + 13(1)-Hydroxy-Mg-protoporphyrin IX 13-monomethyl ester (rxn25160; gapfilling)
Phosphate + AMP <=> Adenine + Ribose 1,5-bisphosphate (rxn25163; gapfilling)
H2O + O-Carbamoyl-deacetylcephalosporin C <=> 2 H+ + 7a-Hydroxy-o-carbamoyl-deacetylcephalosporin C (rxn25167; gapfilling)
NADH + O2 + H+ + 3-Nitrotoluene <=> NAD + Nitrite + 4-Methylcatechol (rxn25168; gapfilling)
2 NADPH + 2 H+ + Nitrobenzol <=> H2O + 2 NADP + N-Hydroxyarylamine (rxn25169; gapfilling)
O2 + 2 H+ + 2-Nitrotoluene <=> Nitrite + 3-Methylcatechol (rxn25170; gapfilling)
H2O + cis,cis-2,4-Dihydroxy-5-methyl-6-oxo-2,4-hexadienoate => Pyruvate + H+ + 3-Oxo-2-methylpropanoate (rxn25171; gapfilling)
NADH + O2 + H+ + 2,6-DNT <=> NAD + Nitrite + 3-methyl-4-nitrocatechol (rxn25172; gapfilling)
4 H+ + 4-Nitrotoluene <=> H2O + 4-hydroxylaminotoluene (rxn25175; gapfilling)
NADPH + H+ + 4-Chloronitrobenzene <=> H2O + NADP + 1-chloro-4-nitrosobenzene (rxn25180; gapfilling)
H2O + o-Aminomuconate <=> NH3 + 2-Hydroxymuconate (rxn25186; gapfilling)
H2O + o-Aminomuconate => NH3 + (3Z)-2-oxohex-3-enedioate (rxn25192; gapfilling)
H+ + o-Hydroxylaminobenzoate + NADH-P-OR-NOP <=> H2O + Anthranilate + NAD-P-OR-NOP (rxn25193; gapfilling)
Baccatin III + (3R)-3-amino-3-phenylpropanoyl-CoA => CoA + N-debenzoyl-(3'-RS)-2'-deoxytaxol (rxn25197; gapfilling)
Clavaminate => (3R,5R)-clavaldehyde (rxn25217; gapfilling)
4 prop-2-enethial <=> 2-vinyl-[4H]-1,3-dithin + 3-vinyl-[4H]-1,2-dithin (rxn25222; gapfilling)
H2O + O2 + S-Allyl-L-cysteine <=> H2O2 + Alliin (rxn25223; gapfilling)
H2O + O2 + Cysteine, S-methyl- <=> H2O2 + 3-methylsulfinyl-L-alanine (rxn25224; gapfilling)
H2O + O2 + S-Allyl-L-cysteine <=> H2O2 + PRENSCO (rxn25226; gapfilling)
L-Cysteine + 1-Cyclopropene <=> S-Allyl-L-cysteine (rxn25231; gapfilling)
O2 + 2 H+ + Simazine => H2O + Acetaldehyde + Deisopropylatrazine (rxn25241; gapfilling)
H2O + H+ + Hydroxyatrazine <=> 2,4-Dihydroxy-6-(N'-ethyl)amino-1,3,5-triazine + 2-Propanamine (rxn25244; gapfilling)
Ethylmalonyl-CoA <=> (2S)-Methylsuccinyl-CoA (rxn25268; gapfilling)
5-aminooctanal <=> H2O + H+ + gamma-Coniceine (rxn25280; gapfilling)
S-Adenosyl-homocysteine + H+ + 1,3-dimethoxy-5-methylbenzene => S-Adenosyl-L-methionine + 3-methoxy 5 hydroxytoluene (rxn25309; gapfilling)
S-Adenosyl-L-methionine + Calycosin <=> S-Adenosyl-homocysteine + H+ + 7-hydroxy-4'5'-dimethoxyisoflavone (rxn25331; gapfilling)
S-Adenosyl-L-methionine + Calycosin => S-Adenosyl-homocysteine + 2',7-dihydroxy-4',5'-dimethoxyisoflavone (rxn25333; gapfilling)
rot-2'-enonate => 9-Demethylmunduserone (rxn25335; gapfilling)
rot-2'-enonate => 4'-hydroxy-rot-2'-enonate (rxn25336; gapfilling)
rot-2'-enonate => 5'-hydroxy-rot-2'-enonate (rxn25337; gapfilling)
2 H2O + L-lactide => 2 H+ + 2 L-Lactate (rxn25346; gapfilling)
O2 + 1,3,8-Trihydroxy-6-methylanthrone => H2O + Emodin (rxn25348; gapfilling)
O2 + 2 1,3,8-Trihydroxy-6-methylanthrone => 2 H2O + emodin dianthrone (rxn25349; gapfilling)
1-4-Dihydroxy-2-naphthoate <=> CO2 + H+ + 1,4-Naphthoquinone (rxn25368; gapfilling)
Lawsone => 1-4-Dihydroxy-2-naphthoate (rxn25374; gapfilling)
methylphoracetophenone => Malonyl-CoA (rxn25377; gapfilling)
2 methylphoracetophenone => 4 H+ + 2-acetyl-4-(3-acetyl-2,4,6-trihydroxy-5-methylphenyl)-3,5-dihydroxy-4-methylcyclohexa-2,5-dien-1-one (rxn25378; gapfilling)
validone => 2 H+ + valienone (rxn25388; gapfilling)
ATP + validone => ADP + H+ + validone-7-phosphate (rxn25390; gapfilling)
2 H2O + TCE => 5 H+ + Trichloroacetate (rxn25395; gapfilling)
NADPH + O2 + TCE <=> NADP + H+ + Cl- + Dichloroacetate (rxn25396; gapfilling)
H2O + TCE <=> Trichloroethanol (rxn25398; gapfilling)
7-hydroxyisoflavones + beta-D-apiofuranosyl-(1->6)-D-glucose => H2O + 7-beta-D-apiofuranosyl-(1->6)-beta-D-glucopyranosyloxy) isoflavonoid (rxn25401; gapfilling)
H+ + CDP-4-dehydro-3,6-dideoxy-D-glucose + NADH-P-OR-NOP <=> CDPparatose + NAD-P-OR-NOP (rxn25403; gapfilling)
H+ + CDP-4-dehydro-3,6-dideoxy-D-glucose epimer + NADH-P-OR-NOP <=> CDP-ascarylose + NAD-P-OR-NOP (rxn25405; gapfilling)
H2O + dalcochinin glucoside => 12-dihydroamorphigenin + D-Glucose (rxn25406; gapfilling)
H2O + dalpatein 7-O-beta-D-apiofuranosyl-(1->6)-beta-D-glucopyranoside => H+ + beta-D-apiofuranosyl-(1->6)-D-glucose + 6,2'-dimethoxy-4',5'-methylenedioxyisoflavone (rxn25407; gapfilling)
alpha-(Methylenecyclopropyl)glycine => 2-(2-methylidenecyclopropyl)-2-oxoacetate (rxn25432; gapfilling)
NADPH + (S)-Autumnaline <=> NADP + 3 H+ + (S)-isoandrocymbine (rxn25449; gapfilling)
NADPH + O2 + H+ + 2-nonaprenylphenol => H2O + NADP + 2-nonaprenyl-6-hydroxyphenol (rxn25466; gapfilling)
3beta-Hydroxy-9beta-pimara-7,15-diene-19,6beta-olide + NAD-P-OR-NOP <=> H+ + Momilactone A + NADH-P-OR-NOP (rxn25484; gapfilling)
ATP + N-acetyl-D-hexosamines => ADP + H+ + N-acetyl-a-D-hexosamine-1-phosphates (rxn25488; gapfilling)
O2 + 4,4'-Diaponeurosporene + Donor-H2 <=> H2O + 4,4'-Diaponeurosporen-4-al + Acceptor (rxn25489; gapfilling)
H+ + epoxypseudoisoeugenol-2-methylbutyrate => 2-Methylbutyrate + pseudoisoeugenol (rxn25505; gapfilling)
Cathinone + Donor-H2 <=> Cathine + Acceptor (rxn25506; gapfilling)
coenzyme-Q7 + Donor-H2 <=> Acceptor + ubiquinol(7) (rxn25511; gapfilling)
PPi + glycyl-AMP => ATP + Glycine + H+ (rxn25528; gapfilling)
S-Adenosyl-L-methionine + 31-O-demethylFK-506 <=> S-Adenosyl-homocysteine + H+ + FK506 (rxn25531; gapfilling)
L-5-benzyl-hydantoin <=> D-5-benzyl-hydantoin (rxn25534; gapfilling)
NADPH + O2 + H+ + Dihydrocarvones => H2O + NADP + 4-isopropenyl-7-methyloxepan-2-one (rxn25537; gapfilling)
H2O + (4R,7R)-4-Isopropenyl-7-methyl-2-oxo-oxepanone => H+ + (3R,6R)-6-hydroxy-3-isopropenylheptanoate (rxn25539; gapfilling)
H2O + (4S,7R)-4-Isopropenyl-7-methyl-2-oxo-oxepanone => H+ + (3S,6R)-6-hydroxy-3-isopropenyl-heptanoate (rxn25540; gapfilling)
NADPH + O2 + H+ + Iso-dihydrocarvones => H2O + NADP + 6-isopropenyl-3-methyloxepan-2-one (rxn25541; gapfilling)
(3R,6R)-3-isopropenyl-4-hydroxy-hexano-6-lactone => H+ + (3R)-3-Isopropenyl-6-oxoheptanoate (rxn25558; gapfilling)
H2O + (3S,6S)-6-Isopropenyl-3-methyl-2-oxo-oxepanone => H+ + CPD-10072 (rxn25564; gapfilling)
H2O + (3S,6R)-6-Isopropenyl-3-methyl-2-oxo-oxepanone => H+ + CPD-10071 (rxn25565; gapfilling)
3'-amino-3'-deoxy ATP => 3'-Keto-3'-deoxy-ATP (rxn25574; gapfilling)
H2O + 3'-amino-3'-deoxy ATP => PPi + H+ + 3'-Amino-3'-deoxy-AMP (rxn25575; gapfilling)
CDP-N-methyl-L-glucosamine => CDP-glucose (rxn25592; gapfilling)
O-1,4-alpha-L-Dihydrostreptosyl-streptidine 6-phosphate + CDP-N-methyl-L-glucosamine <=> H+ + CDP + Dihydrostreptomycin 6-phosphate (rxn25594; gapfilling)
Germacradienol <=> Acetone + (1S,4aS,8aS)-1,4a-dimethyl-1,2,3,4,4a,5,6,8a-octahydronaphthalene (rxn25599; gapfilling)
norsolorinate anthrone => Acetyl-CoA (rxn25601; gapfilling)
2 H+ + hexanoyl-1,3,6,8-tetrahydroxy-anthraquinone + NADH-P-OR-NOP <=> (1'S)-averantin + NAD-P-OR-NOP (rxn25602; gapfilling)
NADPH + O2 + (1'S,5'S)-averufin <=> H2O + NADP + hydroxyversicolorone (rxn25612; gapfilling)
S-Adenosyl-L-methionine + dihydrosterigmatocystin <=> S-Adenosyl-homocysteine + H+ + dihydro-O-methylsterigmatocystin (rxn25632; gapfilling)
NADP + 3-Hydroxy-octanoyl-ACPs <=> NADPH + H+ + 3-oxooctanoyl-acp (rxn25641; gapfilling)
NADP + R-3-Hydroxypalmitoyl-ACPs <=> NADPH + H+ + 3-oxohexadecanoyl-acp (rxn25649; gapfilling)
H2O + Petroselinoyl-ACPs <=> 2 H+ + Petroselinic acid + ACP (rxn25656; gapfilling)
NADP + Petroselinoyl-ACPs <=> NADPH + H+ + Petrosel-2-enoyl-ACPs (rxn25659; gapfilling)
NADP + R-3-hydroxy-cis-vaccenoyl-ACPs <=> NADPH + H+ + 3-oxo-cis-vaccenoyl-ACPs (rxn25661; gapfilling)
R-3-hydroxy-cis-vaccenoyl-ACPs => H2O + a cis-vaccen-2-enoyl-[acp] (rxn25662; gapfilling)
methoxyfuraneol (enol form) => methoxyfuraneol (keto form) (rxn25675; gapfilling)
2 H+ + 2,5-dimethyl-4-hydroxy-3(2H)-furanone 6'O-malonyl-beta-D-glucopyranoside => beta-D-Glucose + 4-hydroxy-2,5-dimethyl-3(2H)-furanone (rxn25676; gapfilling)
H2O + O2 + Diamines <=> NH3 + H2O2 + Monoamines (rxn25693; gapfilling)
dihydrosorgoleone <=> 2 H+ + 2-hydroxy-5-methoxy-3-[(Z,Z)-8',11',14'-pentadecatriene]-p-benzoquinone (rxn25708; gapfilling)
O2 + Thalianol + NADH-P-OR-NOP <=> H2O + NAD-P-OR-NOP + Thalian-diols (rxn25714; gapfilling)
NADP + R-3-hydroxystearoyl-ACPs <=> NADPH + H+ + 3-Oxostearoyl-[acp] (rxn25718; gapfilling)
R-3-hydroxystearoyl-ACPs <=> H2O + (2E)-Octadecenoyl-[acp] (rxn25719; gapfilling)
H+ + N,N-dihydroxy-L-isoleucine => H2O + CO2 + (E)-2-methylbutanal oxime (rxn25727; gapfilling)
2 H+ + Malonyl-CoA + Hexanoyl-ACP => CoA + CO2 + 3-oxooctanoyl-acp (rxn25738; gapfilling)
Malonyl-CoA + Malonate-Decarboxylases-Thiol-Form <=> CoA + Malonate-Decarboxylases-Malonyl-Form (rxn25791; gapfilling)
NADH + O2 + H+ + EDS => H2O + NAD + Sulfite + Sulfoacetaldehyde (rxn25794; gapfilling)
2 H+ + Trinitrotoluene <=> H2O + 2-NO-4,6-dinitrotoluene (rxn25800; gapfilling)
2 H+ + Trinitrotoluene <=> H2O + 4-NO-2,6-dinitrotoluene (rxn25805; gapfilling)
H2O + DMSP-CoA => CoA + H+ + DMSP (rxn25822; gapfilling)
2 H2O + DMSP-CoA => CoA + 2 H+ + Methyl sulfide + Hydracrylic acid (rxn25823; gapfilling)
D-5-Monosubstituted-Hydantoins <=> L-5-Monosubstituted-Hydantoins (rxn25836; gapfilling)

These steps belong to the pathway Other reactions. (part 7 of 37)